MNXR119523: reaction in the MetaNetX namespace

Reaction: N-acetyl-7-O-acetylneuraminate + phosphate = 4-O-acetyl-N-acetylmannosamine + phosphoenolpyruvate + H2O
Mass and charge balanced.
EC numbers: 2.5.1

The same reaction in each source database:
- MetaCyc RXN-15654: 4-O-acetyl-N-acetylmannosamine + phosphoenolpyruvate + H2O => N-acetyl-7-O-acetylneuraminate + phosphate
- ModelSEED rxn42292: H2O + Phosphoenolpyruvate + 4-O-acetyl-N-acetylmannosamine = Phosphate + N-Acetyl-7-O-acetylneuraminate
